glutaryl-CoA(5-)
Type: small molecule
Organism: Homo sapiens
Identifier: CHEBI:57378

Targets:
- glutaryl-CoA(5-) (small molecule) up-regulates the quantity of coenzyme A(4-) (small molecule) as its precursor. PMID 33148467
- glutaryl-CoA(5-) (small molecule) up-regulates the quantity of glutarate(2-) (small molecule) as its precursor. PMID 33148467